Fyn: innate immunity interactions
Curated in InnateDB. Organism: Mus musculus.

- CTLA4 physically associates with Fyn (physical association). coimmunoprecipitation, T cell, spleen, PMID 9712716
- Fyn, Lat, Lyn and Pik3r1 forms a complex (complex assembly; Pik3r1 DNA). cosedimentation through density gradient, mast cell, bone marrow, PMID 12089510
- Gab2 physically associates with Fyn (physical association). anti bait coimmunoprecipitation, mast cell, bone marrow, PMID 12089510
- Ms4a2 physically associates with Fyn (physical association; Ms4a2 DNA). anti bait coimmunoprecipitation, mast cell, bone marrow, PMID 12089510